GP1BA (glycoprotein Ib (platelet), alpha polypeptide)
Signalling relations curated in SPIKE. Organism: Homo sapiens.

- Member of: GPIb (complex)
- Interacts with: OSGEP (IP) [PMID 16189514]; VWF (Y2H) [PMID 12183630, 17145710]; F2 (Y2H) [PMID 17145710]; CTSG (IP) [PMID 16189514]; F12 (IP) [PMID 16189514]